MNXR191406: reaction in the MetaNetX namespace

Reaction: aminopyrrolnitrin (MNXM10692) + FAD (MNXM1364149) + 2 H2O (WATER) = FADH2 (MNXM1105762) + monodechloroaminopyrrolnitrin (MNXM12280) + 3 H(+) (MNXM1) + O2 (MNXM735438) + chloride (MNXM735978)
Mass and charge balanced.
Compounds:
- aminopyrrolnitrin (MNXM10692; chebi:85786), C10H8Cl2N2, charge 0, SMILES NC1=C(C2=CNC=C2Cl)C=CC=C1Cl
- FAD (MNXM1364149; chebi:57692), C27H33N9O15P2, charge 0, SMILES CC1=CC2=C(C=C1C)N(C[C@H](O)[C@H](O)[C@H](O)COP(=O)(O)OP(=O)(O)OC[C@H]1O[C@@H](N3C=NC4=C3N=CN=C4N)[C@H](O)[C@@H]1O)C1=NC(=O)NC(=O)C1=N2
- H2O (WATER; mnx:WATER), H2O, charge 0, SMILES [H]O[H]
- FADH2 (MNXM1105762; chebi:58307), C27H33N9O15P2, charge -2, SMILES CC1=CC2=C(C=C1C)N(C[C@H](O)[C@H](O)[C@H](O)COP(=O)([O-])OP(=O)([O-])OC[C@H]1O[C@@H](N3C=NC4=C3N=CN=C4N)[C@H](O)[C@@H]1O)C1=C(N2)C(=O)NC(=O)N1
- monodechloroaminopyrrolnitrin (MNXM12280; chebi:85785), C10H9ClN2, charge 0, SMILES NC1=C(C2=CNC=C2)C=CC=C1Cl
- H(+) (MNXM1; mnx:PROTON), H, charge 1, SMILES [H+]
- O2 (MNXM735438; chebi:15379), O2, charge 0, SMILES O=O
- chloride (MNXM735978; chebi:17996), Cl, charge -1, SMILES [Cl-]
EC numbers: 1.14.19; 1.14.19.-

The same reaction in each source database:
- KEGG R11106: Monodechloroaminopyrrolnitrin + FADH2 + Cl- + Oxygen + H+ <=> Aminopyrrolnitrin + FAD + 2 H2O
- MetaCyc RXN-11793: monodechloroaminopyrrolnitrin + chloride + dioxygen + FADH2 => aminopyrrolnitrin + 2 H2O + FAD
- ModelSEED rxn43285: O2 + H+ + Cl- + FADH2 + 2-chloro-6-(1H-pyrrol-3-yl)aniline = 2 H2O + FAD + 3-chloro-4-(2-amino-3-chlorophenyl)pyrrole
